Model depicting the possible interaction between Ras signaling and GPI–GnT in C
Ras signaling activates glycosylphosphatidylinositol (GPI) anchor biosynthesis via the GPI–N-acetylglucosaminyltransferase (GPI–GnT) in Candida albicans. Priyanka Jain, et al. J Biol Chem. 2018 Aug 3;293(31):12222-12238. PMC6078447, F10

Model depicting the possible interaction between Ras signaling and GPI–GnT in C. albicans. Depending on their filamentation phenotypes, GPI–GnT mutants of C. albicans can be classified into two sets, hyperfilamentous and hypofilamentous. In each mutant, CaGpi2 expression levels alone dictate the filamentation phenotype. CaRas1 physically interacts with CaGpi2 to stimulate GPI–GnT activity. GTP-bound CaRas1 is a better activator. CaGpi2, in turn, helps activate CaRas1-dependent cAMP/PKA activity and promote filamentation. This does not require formation of a functional GPI–GnT. It is possible that physical interaction of CaRas1 with CaGpi2 assists ER association of CaRas1 and thereby promotes its palmitoylation as well as transport/localization to the PM. This perhaps increases the pool of CaRas1 available for hyphal signaling at the PM. At the PM, CaRas1 cycles between an active GTP-bound and an inactive GDP-bound form by the action of Ira2, a GAP, and Cdc25, a guanine nucleotide exchange factor (, ). For cAMP-dependent signaling, CaRas1-GTP needs to associate with Cyr1, the adenylyl cyclase, and activate cAMP production. However, this interaction is inhibited by Hsp90 along with its co-chaperone, Sgt1 (). As a consequence of this modulation, CaRas1-dependent cAMP signaling is maintained at basal levels. When Hsp90 levels are down-regulated, due to CaGpi2 overexpression as shown in this work or by CaGpi19 down-regulation (), the interaction of CaRas1 with Cyr1 is promoted at the cost of its interaction with Ira2. Thus, the filamentation pathway remains turned on even at 30 °C, resulting in a hyperfilamentous phenotype.

Candidate Homo sapiens genes, from OCR of the figure and alias matching: HSP90AA1, CDC25C, CDC25B, CDC25A, SUGT1
